Regulon: YrdX regulon
Species: Methylibium petroleiphilum PM1
Database: RegPrecise 3
Regulator family: GntR/MocR
Regulator locus tag: Mpe_A3480
Regulog: YrdX - Comamonadaceae
Regulator type: Transcription factor
Size: 5 genes in 1 operons
Method: comparative genomics reconstruction; positions are relative to the first gene's start codon

Regulated operons:
- PF02635-COG388-COG2516-COG3153-COG2144. Sites: GTTGATCG-(5)-ATTGATCG at -271 (score 7.1); CTTGATCG-(3)-ATTGATCG at -139 (score 7.2); GTGGCACA-(3)-CGTGCAAA at -92 (score 4.8). Genes: PF02635 (Mpe_A3479): probable GTP cyclohydrolase II/ATPase/Sulphur relay, DsrE/F-like protein; COG388 (Mpe_A3478): Nitrilase/cyanide hydratase and apolipoprotein N-acyltransferase (EC 3.5.5.7); COG2516 (Mpe_A3477): Biotin synthase-related radical SAM domain protein; COG3153 (Mpe_A3476): GCN5-related N-acetyltransferase; COG2144 (Mpe_A3475): AIR synthase related protein/Selenophosphate synthetase-related.
